A compound

[Properties]
* Formula: C11H13NO3
* Exact mass: 207.0895
* Mol weight: 207.23

[Reactions]
* Acetyl-CoA + L-Phenylalanine <=> CoA + this compound (R00693, EC 2.3.1.53)

[Pathways]
* Phenylalanine metabolism (map00360)
* Metabolic pathways (map01100)

The compound described above: N-Acetyl-L-phenylalanine
KEGG compound C03519

[Cross-references]
* CAS: 2018-61-3
* PubChem: 6328
* PDB-CCD: 5CR[PDBj]
* NIKKAJI: J27.562J
